Immune response process of plant root systems against pathogenic agents
Phosphatases: Decoding the Role of Mycorrhizal Fungi in Plant Disease Resistance. Li Chen, et al. Int J Mol Sci. 2024 Sep;25(17). PMC11395649, F4

The immune response process of plant root systems against pathogenic agents. (A) Pattern-triggered immunity (PTI) process: Plant cells recognize pathogen-associated molecular patterns (PAMPs) through pattern recognition receptors (PRRs), which initiate a series of downstream signaling pathways. This includes the activation of mitogen-activated protein kinase kinase kinases (MAPKKKs), which in turn activate mitogen-activated protein kinase kinases (MAPKKs) and mitogen-activated protein kinases (MAPKs). The activation of these kinases leads to the conversion of ADP to ATP, providing energy for signal transduction. The signaling pathways activate calcium-dependent protein kinases (CDPKs) and other protein kinases, which further phosphorylate substrate proteins, facilitating intracellular signal transduction. These signals ultimately lead to the activation of transcription factors (TFs) in the nucleus, thereby inducing the expression of pathogenesis-related proteins (PRPs) and enhancing the plant’s defense response. Effector-triggered immunity (ETI) process: To combat PTI, pathogens secrete effector proteins. The recognition of these effectors by NLR proteins leads to their activation, which may involve oligomerization or conformational changes. The activation of NLR proteins initiates a potent immune response, characterized by intracellular signal transduction and changes in gene expression. This results in the binding of the activated NLR proteins to the effectors, inducing programmed cell death, such as the hypersensitive response (HR). (B) In the process of intracellular signal transduction in plant cells, the phosphorylation and dephosphorylation of proteins occur. This process is crucial for the regulation of various cellular functions and responses to environmental stimuli. Abbreviations: ROS, reactive oxygen species; CDPKs, calcium-dependent protein kinases; PPRs, pentatricopeptide repeats; TF, transcription factor; NB, nucleotide-binding site; LRR, leucine-rich repeat; PRPs, pathogenesis-related proteins; NLR, nucleotide-binding leucine-rich repeat; CPKs, calcium-dependent protein kinases; RBOHD, Respiratory Burst Oxidase Homologue D; RLP, receptor-like protein; NLRs, nucleotide-binding leucine-rich repeats

Text mining of the figure suggests these Homo sapiens genes: NECTIN1, NR1I2, ATP6AP2, MAPK1, MAPK3, MAPK11, MAPK12, MAPK13, MAPK14, MAPK8, MAPK9, MAPK10, WDTC1, TF, ATP8A2, MSMB, SERPINB6
